Automatic matches of the figure's words to Homo sapiens gene names (unchecked): NF2, BCL2, LATS2, MDM2, BAP1, EZH2, MYC, DROSHA

Caption: The key pathways most frequently mutated in MPM all contribute to global downregulation of microRNA levels. Tumor suppressor miRNAs are often downregulated in MPM, and several mechanisms appear to play a role in this observation. In addition to specific control of microRNA transcription, other pathways are involved in indirect control of microRNA levels via effects on processing. In mesothelial cells (left panel), the p53 pathway (1) is intact, and cell stress induces microRNA levels via direct transcription as well as by p53-induced pri-miR processing. Similarly, normal signaling of the Hippo pathway (2) through NF2 and LATS2 phosphorylates YAP1 which is retained in the cytoplasm. BAP1 deubiquitinase activity (3) destabilizes EZH2, a key component of the polycomb repressor complex 2. In mesothelioma (right panel), frequent mutation or deletion of the CDKN2A locus leads to loss of p14ARF and increased MDM2-mediated p53 degradation. Loss of function mutations of NF2/Merlin or LATS2 (or gain-of-function mutations of YAP) dysregulate Hippo signaling leading to accumulation of YAP in the nucleus where it can inhibit the microprocessor complex via interaction with Drosha. Inactivating BAP1 mutations prevent control of EZH2 which can alter miRNA levels. Additionally, MYC amplification or mutation can lead to transcriptional suppression of multiple miRNA genes. Whether these changes are also involved in the upregulation of oncogenic miRNAs in MPM remains to be determined.
Paper: Manipulating microRNAs for the Treatment of Malignant Pleural Mesothelioma: Past, Present and Future. Glen Reid, et al. Front Oncol. 2020;10:105. PMC7020748, F2
Pathway figure: Key pathways most frequently mutated in MPM all contribute to global downregulation of microRNA levels
